Equilibrium signaling maintains hematopoietic progenitors in the developing lymph gland
Pvr expression regulators in equilibrium signal control and maintenance of Drosophila blood progenitors. Bama Charan Mondal, et al. eLife. 2014;3:e03626. PMC4185420, F1

The lymph gland primary lobe consists of three distinct cellular populations or zones. The medullary zone (MZ) contains blood progenitor cells while the nearby cortical zone (CZ) contains differentiating and mature blood cells. The posterior signaling center (PSC) functions as a supportive population (a niche) that expresses Hedgehog (Hh) and maintains the progenitor cells utilizing this ‘niche signal’. The receptor tyrosine kinase (RTK) Pvr and the STAT (STAT92E) transcriptional activator are required in CZ cells for the proper expression and secretion of the extracellular enzyme ADGF-A, which keeps the extracellular adenosine levels relatively low by converting it to inosine. The Pvr ligand Pvf1 is made in PSC cells and is transported through the lymph gland to activate Pvr in CZ cells. Collectively, we refer to the system that generates ADGF-A from the differentiating cells as ‘equilibrium signaling’, which is required independently of the niche-derived Hh signaling for the maintenance of progenitor blood cells in the MZ. Signaling events downstream of both ADGF-A and Hh (dashed arrows) cause the inhibition of Protein Kinase A (PKA) within progenitor blood cells, thereby promoting their maintenance. The individual components are color coded to match the schematic of the lymph gland. The equilibrium signal ADGF-A is blue, originating from the CZ; the niche signal Hh is magenta, originating in the PSC; PKA is gray, functioning in the MZ progenitor cells. Full details of this molecular pathway can be found in .DOI: http://dx.doi.org/10.7554/eLife.03626.003

Text mining of the figure suggests these Drosophila melanogaster genes: Pvr, Stat92E, Adgf-A, hh, Psc
